MIR376B (Homo sapiens): relations recorded in Comparative Toxicogenomics Database

MIR376B is affected by benzo[a]pyrene [PMID 27901495]; hydrogen peroxide [PMID 26339600]; methylisothiazolinone [PMID 31629900].